Tocainide Action Pathway
Source: PathBank, through Pathway Commons. Organism: Homo sapiens.
These relations were computed from reaction records, so a cited paper may support only one of the underlying steps.

Network:
- Each of ABCC8, ABCC9, KCNA5, KCND3, KCNE1, KCNE2, KCNH2, KCNIP2, KCNJ11, KCNJ2, KCNJ3, KCNJ4, KCNJ5, KCNJ8, KCNK1, KCNQ1 catalyses a step that precedes the step catalysed by ATP1A1, ATP1A2, ATP1A3, ATP1A4, ATP1B1, ATP1B2, ATP1B3, FXYD2 [PMID 2430951, 2477373, 2559024, 2838329, 8798450, 8918259 and 64 more]; HCN4.
- Each of ALG10B, SNTA1, SNTB1, SNTB2 catalyses a step that precedes the step catalysed by ATP1A1, ATP1A2, ATP1A3, ATP1A4, ATP1B1, ATP1B2, ATP1B3, FXYD2, HCN4.
- Each of ATP1A1, ATP1A2, ATP1A3, ATP1A4, ATP1B1, ATP1B2, ATP1B3, FXYD2 catalyses a step that precedes the step catalysed by ABCC8, ABCC9, KCNA5, KCND3, KCNE1, KCNE2, KCNH2, KCNIP2, KCNJ11, KCNJ2, KCNJ3, KCNJ4, KCNJ5, KCNJ8, KCNK1, KCNQ1 [PMID 2430951, 2477373, 2559024, 2838329, 8798450, 8918259 and 64 more]; ALG10B, SNTA1, SNTB1, SNTB2; DLG1, SCN5A, SCNN1A, SCNN1B, SCNN1D, SCNN1G [PMID 1309946, 1325650, 2430951, 2477373, 2559024, 2838329 and 51 more]; SLC8A1 [PMID 1374913, 2430951, 2477373, 2559024, 2838329, 8021246 and 12 more].
- Each of CACNA1C, CACNA2D2, CACNB1, TRPV5 catalyses a step that precedes the step catalysed by RYR2; SLC8A1 [PMID 1309948, 1374913, 2457808, 2844759, 5961668, 6218823 and 54 more].
- Each of CACNA1G, CACNA1H catalyses a step that precedes the step catalysed by RYR2, SLC8A1.
- Each of DLG1, SCN5A, SCNN1A, SCNN1B, SCNN1D, SCNN1G catalyses a step that precedes the step catalysed by ATP1A1, ATP1A2, ATP1A3, ATP1A4, ATP1B1, ATP1B2, ATP1B3, FXYD2 [PMID 1309946, 1325650, 2430951, 2477373, 2559024, 2838329 and 51 more]; HCN4.
- HCN4 catalyses a step that precedes the step catalysed by ABCC8, ALG10B, DLG1, KCNA5, KCND3, KCNE1, KCNE2, KCNH2, KCNIP2, KCNJ2, KCNJ3, KCNJ4, KCNJ5, KCNJ8, KCNK1, KCNQ1, SCN5A, SCNN1A, SCNN1B, SCNN1D, SCNN1G, SLC8A1, SNTA1, SNTB1, SNTB2; ABCC9, KCNJ11 [PMID 9023774, 9230439, 9452476, 9831708, 10025409, 10219239 and 55 more].
- SLC8A1 catalyses a step that precedes the step catalysed by ATP1A1, ATP1A2, ATP1A3, ATP1A4, ATP1B1, ATP1B2, ATP1B3, FXYD2 [PMID 1374913, 2430951, 2477373, 2559024, 2838329, 8021246 and 12 more]; CACNA1C, CACNA2D2, CACNB1, TRPV5 [PMID 1309948, 1374913, 2457808, 2844759, 5961668, 6218823 and 54 more]; CACNA1G, CACNA1H, HCN4.
- Each of ABCC8, ABCC9, KCNA5, KCND3, KCNE1, KCNE2, KCNH2, KCNIP2, KCNJ11, KCNJ2, KCNJ3, KCNJ4, KCNJ5, KCNJ8, KCNK1, KCNQ1 controls transport of the chemical potassium(1+) [PMID 9023774, 9230439, 9452476, 9831708, 10025409, 10219239 and 51 more].
- Each of ALG10B, DLG1 controls transport of the chemical potassium(1+).
- Each of ATP1A1, ATP1A2, ATP1A3, ATP1A4, ATP1B1, ATP1B2, ATP1B3 controls transport of the chemical sodium(1+) [PMID 2430951, 2477373, 2559024, 2838329, 8798450, 8918259 and 7 more]; potassium(1+) [PMID 2430951, 2477373, 2559024, 2838329, 8798450, 8833915 and 10 more].
- Each of CACNA1C, CACNA2D2 controls transport of the chemical calcium(2+) [PMID 1309948, 2457808, 2844759, 5961668, 6218823, 7641683 and 63 more].
- Each of CACNA1G, CACNA1H controls transport of the chemical calcium(2+).
- Each of CACNB1, TRPV5 controls transport of the chemical calcium(2+) [PMID 1309948, 2457808, 2844759, 5961668, 6218823, 8107964 and 49 more].
- FXYD2 controls transport of the chemical potassium(1+), sodium(1+) [PMID 2430951, 2477373, 2559024, 2838329, 8798450, 8918259 and 7 more].
- HCN4 controls transport of the chemical sodium(1+); potassium(1+) [PMID 9023774, 9230439, 9452476, 9831708, 10025409, 10219239 and 51 more].
- RYR2 controls transport of the chemical calcium(2+) [PMID 2298749, 2321095, 2536303, 7588753, 8809036, 9395096 and 10 more].
- Each of SCN5A, SCNN1A, SCNN1B, SCNN1D, SCNN1G controls transport of the chemical sodium(1+) [PMID 1309946, 1325650, 7720699, 8626462, 8987816, 9037075 and 38 more].
- SLC8A1 controls transport of the chemical calcium(2+), sodium(1+) [PMID 1374913, 8021246, 12406570, 20298697, 26421717].
- Each of SNTA1, SNTB1, SNTB2 controls transport of the chemical sodium(1+).
- Found in complexes with one another: ATP1A1, ATP1A2, ATP1A3, ATP1A4, ATP1B1, ATP1B2, ATP1B3, FXYD2 [PMID 14681455, 18075585, 19542013, 21228272, 25772291, 35803952 and 1 more].
- Found in complexes with one another: ABCC8, ABCC9, KCNJ11, KCNJ8 [PMID 9182806, 9382894, 9488482, 9831708, 10194514, 14681455 and 6 more].
- Found in complexes with one another: SCN5A, SNTA1, SNTB1, SNTB2 [PMID 14681455, 19899002, 29068540].
- Found in complexes with one another: ALG10B, KCNE2, KCNH2 [PMID 10219239, 14681455].
- Found in complexes with one another: CACNA1C, CACNA2D2, CACNB1.
- Found in complexes with one another: CACNA1G, CACNA1H.
- Found in complexes with one another: DLG1, KCNA5.
- Found in complexes with one another: KCND3, KCNIP2.
- Found in complexes with one another: KCNE1, KCNQ1 [PMID 12623297, 14681455, 20974964, 25037568].
- Found in complexes with one another: KCNJ2, KCNJ4.
- Found in complexes with one another: KCNJ3, KCNJ5 [PMID 9478984, 9765280, 14681455].
- Found in complexes with one another: TPM1, TPM2.

Genes (45): ABCC8, ABCC9, ALG10B, ATP1A1, ATP1A2, ATP1A3, ATP1A4, ATP1B1, ATP1B2, ATP1B3, CACNA1C, CACNA1G, CACNA1H, CACNA2D2, CACNB1, DLG1, FXYD2, HCN4, KCNA5, KCND3, KCNE1, KCNE2, KCNH2, KCNIP2, KCNJ11, KCNJ2, KCNJ3, KCNJ4, KCNJ5, KCNJ8, KCNK1, KCNQ1, RYR2, SCN5A, SCNN1A, SCNN1B, SCNN1D, SCNN1G, SLC8A1, SNTA1, SNTB1, SNTB2, TPM1, TPM2, TRPV5
Small molecules (3): calcium(2+); potassium(1+); sodium(1+)